DUMP biosynthesis in Yersinia pseudotuberculosis serotype O:3 (strain YPIII)

Class: Pyrimidine metabolism

Sub-pathway: dUMP from dCTP (dUTP route)
Step 1 of 2: dCTP deaminase, gene dcd (YPK_2551), UniProt B1JPY5, EC 3.5.4.13
  dCTP + H2O + H(+) = dUTP + NH4(+) [RHEA:22680]
  Function: Catalyzes the deamination of dCTP to dUTP.
  Evidence for the pathway: by sequence model
